Equation: Co(I)-[glycine betaine-specific corrinoid protein] + glycine betaine + H(+) = methyl-Co(III)-[glycine betaine-specific corrinoid protein] + N,N-dimethylglycine
Left side:
- Co(I)-[glycine betaine-specific corrinoid protein]: GENERIC:16947; reactive part Co(+) (CHEBI:85033)
- glycine betaine: CHEBI:17750; formula C5H11NO2, charge 0; SMILES C[N+](C)(C)CC(=O)[O-]
- H(+) [hydron]: CHEBI:15378; formula H, charge 1; SMILES [H+]
Right side:
- methyl-Co(III)-[glycine betaine-specific corrinoid protein]: GENERIC:16948; reactive part methyl-Co(III) (CHEBI:85035)
- N,N-dimethylglycine [N,N-dimethylglycine zwitterion]: CHEBI:58251; formula C4H9NO2, charge 0; SMILES C[NH+](C)CC(=O)[O-]
Reaction SMILES (left to right): [Co+].C[N+](C)(C)CC(=O)[O-].[H+]>>C[Co+2].C[NH+](C)CC(=O)[O-]
Status: approved, chemically balanced.

Enzymes curated in Swiss-Prot (1 proteins, 1 organisms):
- Desulfitobacterium hafniense (strain Y51): mtgB (Q24SP7; experimental; PMID:25313086)

Literature: PMID:31787957, PMID:25313086

Enzyme classification: EC 2.1.1.376, glycine betaine--corrinoid protein Co-methyltransferase
Cross-references: MetaCyc RXN-21056; KEGG R12787
Rhea entry RHEA:65996.
